Reaction: NAD+ + Decanoyl-CoA <-> NADH + H+ + trans-Dec-2-enoyl-CoA (SABIO-RK)

Homo sapiens: With NAD(+) or NADP(+) as acceptor (EC 1.1.1), HSD17B8 (Q92506), CBR4 (Q8N4T8), CBR4 (Q8N4T8). Source: 17beta-hydroxysteroid dehydrogenase type 8 and carbonyl reductase type 4 assemble as a ketoacyl reductase of human mitochondrial FAS (PMID 19571038).
  - NADH + trans-Dec-2-enoyl-CoA => Decanoyl-CoA + NAD+; recombinant; pH 9, 22 °C; concentration(trans-Dec-2-enoyl-CoA) 0 to 6e-05 M, concentration(unknown compound) 0.00012 mg/ml, Km(trans-Dec-2-enoyl-CoA) 2.1e-06 ± 4e-07 M, kcat/Km(trans-Dec-2-enoyl-CoA) 3.2e+06 M^-1 s^-1, kcat 6.7 ± 0.2 s^-1, concentration(NADH) 0.0001 M